Reaction class: C1b-C2a:C1b-*:C1c-C2c; C1c-C2c:*-*:C1b+C1b+X-C1b+C2a+X
KEGG reaction class RC03538 (atom-type changes at the reaction centre, the different atoms and the matched atoms)

Substrate-product pairs:
  2-Amino-4-chloro-4-pentenoic acid / 4-Chloro-L-lysine

Reactions:
  4-Chloro-L-lysine + Reduced acceptor + Oxygen <=> 2-Amino-4-chloro-4-pentenoic acid + Acceptor + Formaldehyde + Ammonia + H2O (R12408)

Pathways:
  Biosynthesis of various other secondary metabolites (rn00997)
  Metabolic pathways (rn01100)
  Biosynthesis of secondary metabolites (rn01110)

Orthologs:
  4-chloro-allylglycine synthase [EC:1.14.99.-] (K23670)
